Left side:
- 3',5'-diiodothyronamine [3',5'-diiodothyronamine(1+)]: CHEBI:233342; formula C14H14I2NO2, charge 1; SMILES [NH3+]CCc1ccc(Oc2cc(I)c(O)c(I)c2)cc1
- iodide: CHEBI:16382; formula I, charge -1; SMILES [I-]
- A [hydrogen acceptor]: CHEBI:13193; formula R, charge 0; SMILES *
- H(+) [hydron]: CHEBI:15378; formula H, charge 1; SMILES [H+]
Right side:
- 3,3',5'-triiodothyronamine [3,3',5'-triiodothyronamine(1+)]: CHEBI:233343; formula C14H13I3NO2, charge 1; SMILES [NH3+]CCc1ccc(Oc2cc(I)c(O)c(I)c2)c(I)c1
- AH2 [hydrogen donor]: CHEBI:17499; formula H2R, charge 0; SMILES [H]*[H]
Reaction SMILES (left to right): [NH3+]CCC1=CC=C(OC2=CC(I)=C(O)C(I)=C2)C=C1.[I-].*.[H+]>>[NH3+]CCC1=CC=C(OC2=CC(I)=C(O)C(I)=C2)C(I)=C1.[H]*[H]
Status: approved, chemically balanced.

Enzymes curated in Swiss-Prot (10 proteins, 10 organisms):
- Homo sapiens (Human): DIO3, Thyroxine 5-deiodinase (P55073; physiological direction right-to-left; experimental; PMID:18339710)
- Aquarana catesbeiana (American bullfrog) (Rana catesbeiana): dio3, Thyroxine 5-deiodinase (P49898; physiological direction right-to-left; by similarity)
- Bos taurus (Bovine): DIO3, Thyroxine 5-deiodinase (Q5I3B1; physiological direction right-to-left; by similarity)
- Gallus gallus (Chicken): DIO3, Thyroxine 5-deiodinase (O42412; physiological direction right-to-left; by similarity)
- Mus musculus (Mouse): Dio3, Thyroxine 5-deiodinase (Q91ZI8; physiological direction right-to-left; by similarity)
- Ovis aries (Sheep): DIO3, Thyroxine 5-deiodinase (Q6DN07; physiological direction right-to-left; by similarity)
- Rattus norvegicus (Rat): Dio3, Thyroxine 5-deiodinase (P49897; physiological direction right-to-left; by similarity)
- Sparus aurata (Gilthead sea bream): dio3, Thyroxine 5-deiodinase (A7YD35; physiological direction right-to-left; by similarity)
- Sus scrofa (Pig): DIO3, Thyroxine 5-deiodinase (Q6QN11; physiological direction right-to-left; by similarity)
- Xenopus laevis (African clawed frog): dio3, Thyroxine 5-deiodinase (P49899; physiological direction right-to-left; by similarity)

Literature: PMID:18339710

These participants make up RHEA:83799: 3',5'-diiodothyronamine + iodide + A + H(+) = 3,3',5'-triiodothyronamine + AH2
